Organism: Homo sapiens

Ligands in cell-cell communication lists:
- LAMC2 (Laminin subunit gamma-2): listed by CellTalkDB, ConnectomeDB2025, EMBRACE (via LIANA), LRdb, NicheNet v1, NicheNet v2, OmniPath ligrecextra, Ramilowski 2015, Raredon 2019, connectomeDB2020, iTALK; secreted ligand; literature supported; stimulation; Laminins; PMID 10842354, 16413178, 8143784, 12867433
- LAMA1 (Laminin subunit alpha-1): listed by CellTalkDB, ConnectomeDB2025, EMBRACE (via LIANA), HPMR (via LIANA), LRdb, NicheNet v1, NicheNet v2, OmniPath ligrecextra, Ramilowski 2015, iTALK; putative; PMID 32196115, 7699012, 7721947, 10842354
- LAMB1 (Laminin subunit beta-1): listed by CellTalkDB, ConnectomeDB2025, EMBRACE (via LIANA), HPMR (via LIANA), LRdb, NicheNet v1, NicheNet v2, OmniPath ligrecextra, Ramilowski 2015, iTALK; putative; predicted; stimulation; PMID 32196115, 16413178, 7699012, 7721947, 10842354, 11733063
- LAMA2 (Laminin subunit alpha-2): listed by CellTalkDB, ConnectomeDB2025, EMBRACE (via LIANA), LRdb, NicheNet v1, NicheNet v2, OmniPath ligrecextra, Ramilowski 2015, iTALK; inferred from the human pair; putative; predicted; stimulation; PMID 32196115, 7721947
- LAMA5 (Laminin subunit alpha-5): listed by CellTalkDB, ConnectomeDB2025, EMBRACE (via LIANA), LRdb, NicheNet v2, OmniPath ligrecextra, Ramilowski 2015, iTALK; putative; stimulation; PMID 32196115, 16413178, 10671376, 11733063
- LAMB3 (Laminin subunit beta-3): listed by CellTalkDB, ConnectomeDB2025, EMBRACE (via LIANA), LRdb, NicheNet v2, OmniPath ligrecextra, Ramilowski 2015, iTALK; putative; stimulation; PMID 32196115, 16413178, 8143784, 12867433
- LAMC1 (Laminin subunit gamma-1): listed by CellTalkDB, ConnectomeDB2025, EMBRACE (via LIANA), LRdb, NicheNet v2, OmniPath ligrecextra, Ramilowski 2015, iTALK; putative; stimulation; PMID 32196115, 7699012, 7721947, 10671376, 11733063
- LAMC3 (Laminin subunit gamma-3): listed by CellTalkDB, EMBRACE (via LIANA), LRdb, NicheNet v1, NicheNet v2, OmniPath ligrecextra, Ramilowski 2015, iTALK; putative; PMID 32196115
- DUSP18 (Dual specificity protein phosphatase 18): listed by HPMR (via LIANA), LRdb, NicheNet v1, NicheNet v2, OmniPath ligrecextra, iTALK; stimulation; PMID 10842354
- LAMB2 (Laminin subunit beta-2): listed by CellTalkDB, ConnectomeDB2025, LRdb, NicheNet v1, NicheNet v2, OmniPath ligrecextra; predicted; stimulation; PMID 32196115, 16413178, 7721947, 10671376
- LAMA3 (Laminin subunit alpha-3): listed by CellTalkDB, ConnectomeDB2025, LRdb, NicheNet v2, OmniPath ligrecextra; stimulation; PMID 32196115, 16413178, 16571677, 8143784, 12867433
- ECM1 (Extracellular matrix protein 1): listed by ConnectomeDB2025, LIANA consensus, NicheNet v2, connectomeDB2020; secreted ligand; PMID 29059156
- IGF1 (Insulin-like growth factor 1): listed by ConnectomeDB2025, NicheNet v2; PMID 22351760
- IGF2 (Insulin-like growth factor 2): listed by ConnectomeDB2025, NicheNet v2; PMID 28873464
- LGALS3 (Galectin-3): listed by ConnectomeDB2025, NicheNet v1; predicted; PMID 29549127
- CADM1 (Cell adhesion molecule 1): listed by NicheNet v1; predicted
- CADM2 (Cell adhesion molecule 2): listed by NicheNet v1; predicted
- CADM3 (Cell adhesion molecule 3): listed by NicheNet v1; predicted
- CADM4 (Cell adhesion molecule 4): listed by NicheNet v1; predicted
- CX3CL1 (Fractalkine): listed by NicheNet v1; predicted
- Chloride ion: listed by MetaLinksDB; metabolite binding; score 800
- FLRT2 (Leucine-rich repeat transmembrane protein FLRT2): listed by ConnectomeDB2025; PMID 38587072
- MET (Hepatocyte growth factor receptor): listed by Cellinker (via LIANA)
- MMP7 (Matrilysin): listed by NicheNet v2
- NRG1 (Pro-neuregulin-1, membrane-bound isoform): listed by ConnectomeDB2025; PMID 20682778
- NTN1 (Netrin-1): listed by NicheNet v1; predicted
- PIK3CB (Phosphatidylinositol 4,5-bisphosphate 3-kinase catalytic subunit beta isoform): listed by NicheNet v1; predicted
- Polyethylene glycol: listed by MetaLinksDB; metabolite binding; score 800
- Sulfate: listed by MetaLinksDB; metabolite binding; score 800
- TGFBI (Transforming growth factor-beta-induced protein ig-h3): listed by NicheNet v2

Receptor: ITGB4
Protein name: Integrin beta-4